Curated chemical-gene interactions, Comparative Toxicogenomics Database
Organism: Homo sapiens

Interactions in context:
- the compound inhibits the reaction [[Progesterone co-treated with 8-Bromo Cyclic Adenosine Monophosphate] results in increased expression of DHRS3 protein] (PMID 23275455)
- the compound binds to and results in decreased activity of NR3C2 protein (PMID 23275455)

Compound: 7-propyl spirolactone (MeSH C047175)
